Pathway figure: Different signaling pathways activated by H2S showing the cardioprotective effects
Paper: The Cardioprotective Effects of Hydrogen Sulfide in Heart Diseases: From Molecular Mechanisms to Therapeutic Potential. Yaqi Shen, et al. Oxid Med Cell Longev. 2015;2015:925167. PMC4442295, F3
Text mining of the figure suggests these Homo sapiens genes: AKT2, CASP8, AKT1, AKT3, VEGFC, CASP7, CASP1, GSK3B, CASP12, VEGFB, PIK3R3, NOS3, VEGFD, CASP9, CASP10, PIK3R4, CASP4, CASP5, CASP14, PIK3CG, PIK3R6, CASP2, CASP6, VEGFA, PIK3CD, PGF, INA, CASP3, PIK3CB, PIK3R5, PIK3CA

Caption: Different signaling pathways activated by H2S showing the cardioprotective effects. H2S can protect heart against diseases via different mechanisms: H2S prevents inflammatory response mediated by inflammatory cytokines. H2S stimulates angiogenesis by increasing the expression of VEGF and activating phosphatidylinositol 3-kinase (PI3K) and Akt. H2S activates endothelial nitric oxide synthase (eNOS) and augments NO bioavailability. H2S significantly protects against cardiomyocyte apoptosis by suppressing the activation of caspase-3 and upregulating the expression of glycogen synthase kinase-3 (GSK-3β). H2S plays its role by regulating the expression of miRNA. H2S also protects mitochondrial function via inhibition of mitochondrial respiration. H2S exerts antioxidative action by activating nuclear-factor-E2-related factor-2 (Nrf2) dependent pathway and scavenging of ROS. H2S opens KATP channels, increases Na+ channels (Nav) current, and inhibits L-type Ca2+ channels and chloride channels, to produce cardioprotective effects.
